Increase, Oxidative DNA damage leads to Increase, DNA strand breaks
Key event relationship 1913, AOP-Wiki
Upstream event: Increase, Oxidative DNA damage
Downstream event: Increase, DNA strand breaks

Taxa (evidence): human (moderate), mice, rat (low)
Life stages: All life stages (moderate)
Sex: Unspecific (moderate), Male (low)

Part of:
- Oxidative DNA damage leading to chromosomal aberrations and mutations (AOP 296)
- Deposition of energy leading to occurrence of cataracts (AOP 478)

Description:
The repair of oxidative DNA lesions produced by exposure to reactive oxygen species (ROS) involves excision repair, where damaged base is removed by glycosylases, a strand break is generated 5’ to the apurinic/apyrimidinic (AP) site by lyases and endonucleases, and finally, a new strand is synthesized across the break. Although these strand breaks are mostly transient under normal conditions, elevated levels of oxidative DNA lesions can increase the early AP lyase activities generating a higher number of SSBs that can be more persistent (Yang et al., 2004; Yang et al., 2006). These SSBs can exacerbate the DNA damage by interfering with the replication fork causing it to collapse, and ultimately becoming double strand breaks (DSBs). Additionally, SSBs in close proximity can become complex lesions to form DSBs (Caldecott, 2024).

Evidence collection:
The strategy for collating the evidence to support the relationship is described in Kozbenko et al 2022. Briefly, a scoping review methodology was used to prioritize studies based on a population, exposure, outcome, endpoint statement.

Weight of evidence:
Overall Weight of Evidence: Low

Biological plausibility:
The mechanism of repair of oxidative DNA damage in humans is well-established and numerous literature reviews are available on this topic (Berquist and Wilson III, 2012; Cadet and Wagner, 2013). Oxidative DNA damage is mostly repaired via base excision repair (BER) and via nucleotide excision repair (NER) to a lesser extent. With an increase in oxidative DNA lesions, the more glycosylase and lyase activities occur, introducing SSBs at a higher rate than at homeostasis. It is highly plausible that an increase in SSBs also increases the risk for DSBs, which are more difficult to repair accurately. Previous studies have reported thresholded dose-response curves in oxidative DNA damage and attributed these observations to failed repair at the inflection point on the curve, thus allowing strand breaks to accumulate (Gagne et al., 2012; Seager et al., 2012). When DNA bases sustain oxidative damage via ROS through base oxidation or deletion, this creates small nicks in the DNA strand (Cannan & Pederson, 2016). The bases guanine and adenine are most vulnerable to oxidative damage due to their low oxidation potentials (Fong, 2016). The mechanism of repair, BER, will work to fix these SSBs. If there are multiple SSBs close together in space and time, there will be many sites of BER occurring close together that can cause strain on the strand and result in the conversion of the SSBs to DSBs prior to completion of repair (Cannan & Pederson, 2016).

Empirical evidence:
The studies collected frequently address both dose and temporal concordance within a single study. Thus, we have not split out these types of empirical data by sub-headings. Instead, we indicate what evidence is available both in vitro and in vivo.
In vitro studies
- Concentration concordance in the formation of oxidative DNA lesions and strand breaks in HepG2 cells treated with nodularin (ROS-inducing substance (Bouaicha and Maatouk, 2004)) (Lankoff et al., 2006):
- A concentration-dependent increase in oxidative lesions and strand breaks was observed after 6, 12, and 24h of treatment using Fpg-modified and regular comet assays, respectively.
- At 6h, the increase in oxidative lesions was significant at 2.5, 5, and 10 µg/mL, while the increase strand breaks was significant at 5 and 10 µg/mL.
- At 12 and 24 h, the increase in lesions was significant from 1 µg/mL and above, while significant increase in strand breaks occurred from 2.5 µg/mL and above.
- At all time points, significant increase in oxidative DNA lesions occurred at a lower concentration than DNA strand breaks.
- These results demonstrate the concentration concordance in the formation of oxidative DNA lesions and DNA strand breaks.
- Concentration and temporal concordance in human glioblastoma LN-229 cells treated with artesunate, a ROS inducing agent (Berdelle et al., 2011).
- Concentration and time dependent increases in oxidative lesions were observed using the +Fpg comet test and immunofluorescence staining of 8-oxo-dG.
- Significant increases in oxidative lesions were observed in cells treated with 25 µg/ml after 6 and 24 hours of treatment, but not 2 and 4 hours, using the + Fpg comet. No increases were observed using -Fpg comet.
- Concentration-dependent increases in oxidative lesions were observed at the 24 hour timepoint using the +Fpg comet (50 and 75 µg/ml).
- Oxidative lesions were also measured using immunofluorescence staining of 8-OxodG. Significant increases in oxidative lesions were observed at 6 and 8 hours of continuous treatment with 15 ug/ml artesunate, but not 1 and 4 hours.
- Upon removal of test chemical, 8-OxodG levels decreased, returning to negative control level after 6 hours.
- Significant increases in strand breaks as measured by ɣH2AX were observed 2 and 10 hours after treatment (15 µg/ml).
- Deferme et al. (2013) exposed HepG2 cells to 100 µM menadione, 200 µM tert butylhydroperoxide, and 50 µM hydrogen peroxide for increasing durations (30 min, 1, 2, 4, 6, 8, 24 h). The temporal profiles of strand breaks and oxidative lesions were analyzed. The results shown below demonstrate incidence and temporal concordance in oxidative lesion formation and strand breaks (Deferme et al., 2013).
- Strand breaks were measured by alkaline comet assay.
- Oxidative DNA lesions were measured by Fpg-modified comet assay
- Menadione: strand breaks and oxidative lesions increased in a time-dependent manner from 30 min to 4h, when both reached their maximum. The tail moment values of fpg-digested comets were significantly higher than those of no-fpg comets at 1, 2, and 4h, indicating that the induction of oxidative lesions was significant at these time points. After 4h, both strand breaks and oxidative lesions gradually decreased.
- Tert butylhydroperoxide: From 30 min to 1h, both strand breaks and oxidative lesions increased and gradually decreased from 2 to 24h. Oxidative lesion induction was significant at both 30min and 1h.
- Hydrogen peroxide: The highest amount of strand breaks and oxidative lesions occurred at 30 min. From 1h onward, the levels of both decreased. Notably, the induction of oxidative lesions was significant at 30min and also at 1h, despite the decrease from 30min.
- Rat alveolar epithelial type II cells (AECII) were isolated from neonatal Wistar rats within 24h of birth and cultured. Cells were then incubated under either normorxic conditions (21% O2 and 5% CO2) or hyperoxic conditions (90% O2 and 5% CO2) for 12, 24, 48 or 72h (Jin et al., 2015).
- Time-dependent increases in 8-oxodG were detected by ELISA under hyperoxic conditions; the level of 8-oxodG at 24h was significantly higher than at 12h (p-value <0.05), and the level had further increased significantly when measured at 48h (p-value <0.05) and remained constant until 72h.
- At all time points, the level of 8-oxodG in hyperoxic cells was signficantly higher than in normoxic cells.
- Time-dependent increases in DNA strand breaks were also observed in hyperoxic cells in the alkaline comet assay. The Olive tail moment in hyperoxic cells was significantly higher than in normoxic cells at all time points. However, the time-dependent increase in strands breaks in hyperoxic cells was statistically significant only at 72h (p-value <0.01).
- No change was observed in the level of DNA strands breaks or 8-oxodG in normoxic cells across all time points.
In vivo studies
- Concentration concordance in Wistar rats orally exposed to ochratoxin A (OTA) and fumonisin B1 (FB1), ROS inducing agents (Domijan et al., 2006).
- Kidney cells of male Wistar rats were examined using the comet assay +/- Fpg after oral exposure to OTA for 15 days (5ng, 0.05 mg, 0.5 mg/kg b.w.) or FB1 for 5 days (200 ng, 0.05 mg, 0.5 mg/kg b.w.).
- Significant increases in oxidative lesions were observed using +Fpg comet at all concentrations tested of both OTA and FB1
- Significant increases were observed in strand breaks using the standard comet assay at all concentrations of both OTA and FB1.

Uncertainties and inconsistencies:
As demonstrated by the Domijan et al paper, results can be complicated by mixed MOA’s. The comet results were positive with and without Fpg suggesting oxidative stress is not the only mechanism.

Quantitative understanding:
A limited number of studies explored the quantitative correlation between oxidative DNA lesions and DNA strand breaks. There are computational models available that describe this relationship. Spassova et al. (2015) developed a simulated kinetic model of KBrO3-induced oxidative DNA damage based on Michaelis-Menten enzyme kinetics to study the effect of BER on the shape of the dose-response curve of 8-oxo-dG lesions and strand breaks (Spassova et al., 2015).
- Both time and concentration dependence of the responses were explored.
- The time course simulation of a sustained exposure at various concentrations produced a sharp increase in 8-oxo-dG immediately following exposure.
- The authors attributed this accumulation to lagged, inefficient repair.
- This increase was later followed by a steep decrease in 8-oxo-dG lesions, accompanied by a linear increase in SSBs.
- The repair of adducts by BER, both successful and failed, are responsible for the decrease of 8-oxo-dG; the SSBs are generated as a result of repair failure.
- Moreover, the concentration-response model of 8-oxo-dG showed a thresholded curve, where no DNA damage was observed at low concentrations due to effective repair up to a certain concentration of KBrO3 indicating insufficient repair at the inflection point.

Feedback loops:
N/A

Taxonomic applicability:
This KER is plausible in all life stages, sexes, and organisms with DNA. The majority of the evidence is from in vivo male rats and human male adolescent in vitro models.

References:
Berdelle, N., Nikolova, T., Quiros, S., Efferth, T., Kaina, B. (2011), Artesunate Induces Oxidative DNA Damage, Sustained DNA Double-Strand Breaks, and the ATM/ATR Damage Response in Cancer Cells, Mol Cancer Ther, 10:2224-2233.
Berquist, B., Wilson III, D. (2012), Pathways for Repairing and Tolerating the Spectrum of Oxidative DNA Lesions, Cancer Lett, 327:61-72.
Bouaicha, N., Maatouk, I. (2004), Microcystin-LR and nodularin induce intracellular glutathione alteration, reactive oxygene species production and lipid peroxidation in primary cultured rat hepatocytes, Toxicol Lett, 148:53-63.
Cadet, J., Wagner, J.R. (2013), DNA Base Damage by Reactive Oxygen Species, Oxidizing Agents, and UV Radiation, Cold Spring Harb Perspect Biol, 5:a012559.
Cannan, W. and D. Pederson. (2016), “Mechanisms and consequences of double-strand DNA break formation in chromatin”, Journal of Cell Physiology, Vol.231/1, Wiley, Hoboken, https://doi.org/10.1002/jcp.25048.
Deferme, L., Briede, J.J., Claessen, S.M., Jennen, D.G., Cavill, R., Kleinjans, J.C. (2013), Time series analysis of oxidative stress response patterns in HepG2: A toxicogenomics approach , Toxicol, 306:24-34.
Domijan, A., Zeljezic, D., Kopjar, D., Peraica, M. (2006), Standard and Fpg-modified comet assay in kidney cells of ochratoxin A- and fumonisin B(1)-treated rats, Toxciol, 222:53-59.
Fong, C.W. (2016), “Platinum anti-cancer drugs: Free radical mechanism of Pt-DNA adduct formation and anti-neoplastic effect”, Free Radical Biology and Medicine, Vol.95/June 2016, Elsevier, Amsterdam, https://doi.org/10.1016/j.freeradbiomed.2016.03.006.
Gagne, J., Rouleau, M., Poirier, G. (2012), PARP-1 Activation— Bringing the Pieces Together, Science, 336:678-279.
Jin, L., Yang, H., Fu, J., Xue, X., Yao, L., Qiao, L. (2015), Association between oxidative DNA damage and the expression of 8-oxoguanine DNA glycosylase 1 in lung epithelial cells of neonatal rats exposed to hyperoxia, Mol Med Rep, 11: 4079-4086.
Kozbenko, T. et al. (2022), “Deploying elements of scoping review methods for adverse outcome pathway development: a space travel case example”, International Journal of Radiation Biology, 1–12. https://doi.org/10.1080/09553002.2022.2110306
Lankoff, A., Wojcik, A., Fessard, V., Meriluoto, J. (2006), Nodularin-induced genotoxicity following oxidative DNA damage and aneuploidy in HepG2 cells, Toxicol Lett, 164:239-248.
Seager, A., Shah, U., Mikhail, J., Nelson, B., Marquis, B., Doak, S., Johnson, G., Griffiths, S., Carmichael, P., Scott, S., Scott, A., Jenkins, G. (2012), Pro-oxidant Induced DNA Damage in Human Lymphoblastoid Cells: Homeostatic Mechanisms of Genotoxic Tolerance, Toxicol Sci, 128:387-397.
Spassova, M., Miller, D., Nikolov, A. (2015), Kinetic Modeling Reveals the Roles of Reactive Oxygen Species Scavenging and DNA Repair Processes in Shaping the Dose-Response Curve of KBrO3-Induced DNA Damage, Oxid Med Cell Longev, 2015:764375.
Yang, N., Chaudry, A., Wallace, S. (2006), Base excision repair by hNTH1 and hOGG1: A two edged sword in the processing of DNA damage in gamma-irradiated human cells, DNA Repair, 5:43-51.
Yang, N., Galick, H., Wallace, S. (2004), Attempted base excision repair of ionizing radiation damage in human lymphoblastoid cells produces lethal and mutagenic double strand breaks, DNA Repair, 3:1323-1334.